Poly(ribitol phosphate) teichoic acid biosynthesis in Streptococcus pneumoniae serotype 4 (strain ATCC BAA-334 / TIGR4)

Class: Cell wall biogenesis

Member: Ribitol-5-phosphate cytidylyltransferase, gene tarI (SP_1271), UniProt Q97QE5, EC 2.7.7.40
  D-ribitol 5-phosphate + CTP + H(+) = CDP-L-ribitol + diphosphate [RHEA:12456]
  Evidence for the pathway: by sequence model
